# tRNA-intron endonuclease complex
Organism: Saccharomyces cerevisiae S288C
Source: CYC2008 curated catalogue

Subunits:
1. SEN15
2. SEN2
3. SEN34
4. SEN54

Method: Two-hybrid,Affinity Capture-Western
References: PMID 9200603